YTHDF2
Organism: Homo sapiens

Complexes listed under this subunit:
- YTHDF2 x2 [PDB; PDB:7bik, PDB:9qel, PDB:7z8x, PDB:7z93, PDB:9qeo, PDB:7yxe, PDB:7z92, PDB:7z5m]